catechol:oxygen 1,2-oxidoreductase
KEGG reaction R06833

Equation
3,4,6-Trichlorocatechol + Oxygen <=> 2,3,5-Trichloro-cis,cis-muconate

Compounds
* Oxygen (C00007, O2)
* 3,4,6-Trichlorocatechol (C12831, C6H3Cl3O2)
* 2,3,5-Trichloro-cis,cis-muconate (C12833, C6H3Cl3O4)

Substrate-product pairs
* 3,4,6-Trichlorocatechol / 2,3,5-Trichloro-cis,cis-muconate (RC01366)

Pathways
* Chlorocyclohexane and chlorobenzene degradation (map00361)
* Metabolic pathways (map01100)
* Microbial metabolism in diverse environments (map01120)

Enzymes
* (EC 1.13.11.-)

Orthologs
* chlorocatechol 1,2-dioxygenase (tcbC, tfdC, K15253)

Comment
* tcbC

Cross-references
* RHEA: 51883
